adp-1 (WB:WBGene00000078)
Organism: Caenorhabditis elegans
Type: Gene Ontology causal activity model

Annotated activities:
- WBGene00000078 acts causally upstream of or within negative adaptation of signaling pathway [PMID 7718242]